MNXR147409: L-threo-3-phenylserine benzaldehyde-lyase (glycine-forming)

Reaction: glycine + benzaldehyde = L-threo-3-Phenylserine
Mass and charge balanced.
Compounds:
- glycine (MNXM29; chebi:57305), C2H5NO2, charge 0, SMILES [NH3+]CC(=O)[O-]
- benzaldehyde (MNXM371; chebi:17169), C7H6O, charge 0, SMILES O=CC1=CC=CC=C1
- L-threo-3-Phenylserine (MNXM736576; keggC:C03290), C9H11NO3, charge 0, SMILES N[C@H](C(=O)O)[C@H](O)C1=CC=CC=C1
EC numbers: 4.1.2.26 (phenylserine aldolase)

The same reaction in each source database:
- KEGG R01766 (L-threo-3-phenylserine benzaldehyde-lyase (glycine-forming)): L-threo-3-Phenylserine <=> Glycine + Benzaldehyde
- ModelSEED rxn01295 (L-threo-3-Phenylserine benzaldehyde-lyase (glycine-forming); L-threo-3-Phenylserine benzaldehyde-lyase; R01766): L-threo-3-Phenylserine = Glycine + Benzaldehyde
